Relations of Homo sapiens HMOX1 in PhosphoSitePlus, through Pathway Commons

HMOX1 has its phosphorylation controlled by AKT1 [PMID 15581622, 27251275].